CDC5L core complex
Homo sapiens, CORUM

The CDC5L complex incorporates into the spliceosome in an ATP-dependent step. This complex is required for the second catalytic step of pre-mRNA splicing. Immunodepletion of the CDC5L complex from HeLa nuclear extract inhibits the formation of pre-mRNA splicing products in vitro but does not prevent spliceosome assembly. Experiments indicate that there exists a CDC5L core complex in HeLa nuclear extract containing at least six proteins that interact with each other and with other splicing factors and enzymes.

Functions: RNA binding; nucleus; RNA splicing
Purification: coimmunoprecipitation; mass spectrometry studies of complexes
Reference: PMID 11101529

Subunits (6):
- BCAS2 (BCAS2 pre-mRNA processing factor): Pre-mRNA-splicing factor SPF27
- CDC5L (cell division cycle 5 like): Cell division cycle 5-like protein
- GCN1 (GCN1 activator of EIF2AK4): Stalled ribosome sensor GCN1
- HSPA8 (heat shock protein family A (Hsp70) member 8): Heat shock cognate 71 kDa protein
- PLRG1 (pleiotropic regulator 1): Pleiotropic regulator 1
- PRPF19 (pre-mRNA processing factor 19): Pre-mRNA-processing factor 19
